3,4-Dihydroxymandelaldehyde
KEGG compound C05577
Also called: 3,4-Dihydroxyphenylglycolaldehyde; DOPEGAL

Properties
* Formula: C8H8O4
* Exact mass: 168.0423
* Mol weight: 168.15

Reactions
* L-Noradrenaline + H2O + Oxygen <=> 3,4-Dihydroxymandelaldehyde + Ammonia + Hydrogen peroxide (R02532, EC 1.4.3.4)
* L-Adrenaline + H2O + Oxygen <=> 3,4-Dihydroxymandelaldehyde + Methylamine + Hydrogen peroxide (R02919, EC 1.4.3.4)
* 3,4-Dihydroxyphenylethyleneglycol + NAD+ <=> 3,4-Dihydroxymandelaldehyde + NADH + H+ (R04880, EC 1.1.1.1)
* 3,4-Dihydroxymandelaldehyde + NAD+ + H2O <=> 3,4-Dihydroxymandelate + NADH + H+ (R04882, EC 1.2.1.5)
* 3,4-Dihydroxymandelaldehyde + NADP+ + H2O <=> 3,4-Dihydroxymandelate + NADPH + H+ (R04883, EC 1.2.1.5)

Pathways
* Tyrosine metabolism (map00350)
* Metabolic pathways (map01100)

Networks
* Dopamine and serotonin metabolism (nt06028)

Cross-references
* CAS: 13023-73-9
* PubChem: 7903
* NIKKAJI: J678.576J
